beta-carboline biosynthesis (MetaCyc pathway; reactions matched in BKMS-react)

- L-tryptophan decarboxylase (EC 4.1.1.105); aromatic-L-amino-acid decarboxylase (EC 4.1.1.28) [Homo sapiens DDC; Mus musculus Ddc]; phenylalanine decarboxylase (EC 4.1.1.53): L-tryptophan = tryptamine + CO2
   note: natural substrates
   ids: KEGG R00685; MetaCyc AROMATIC-L-AMINO-ACID-DECARBOXYLASE-RXN; SABIO-RK 1065; BRENDA BR52265
- no enzyme assigned: harmalol + methylated methyl donor = harmaline + demethylated methyl donor
   note: natural substrates, generic
   ids: MetaCyc RXN-9317
- no enzyme assigned: harmol + methylated methyl donor = harmine + demethylated methyl donor
   note: natural substrates, generic
   ids: MetaCyc RXN-9320
-  (EC 1.1): harmaline + oxidized electron carrier = harmine + reduced two electron carrier
   note: natural substrates, generic
   ids: MetaCyc RXN-9318
-  (EC 1.1): harmalol + oxidized electron carrier = harmol + reduced two electron carrier
   note: natural substrates, generic
   ids: MetaCyc RXN-9319
- no enzyme assigned: tryptamine = harmalol
   note: The reaction is incomplete. It is still not clear what steps are involved in converting tryptophan to harmalol |CITS: [Berlin94]|.; natural substrates
   ids: MetaCyc RXN-9316
Gene names in square brackets are Swiss-Prot proteins with that EC number.